Dol-P-Man:Man(5)GlcNAc(2)-PP-Dol alpha-1,3-mannosyltransferase (gene ALG3, UniProt Q92685, HMDBP01604, locus 3q27.1); also called Asparagine-linked glycosylation protein 3 homolog, Dol-P-Man-dependent alpha(1-3)-mannosyltransferase, Dolichyl-phosphate-mannose--glycolipid alpha-mannosyltransferase, Not56-like protein, Dolichyl-P-Man:Man(5)GlcNAc(2)-PP-dolichyl mannosyltransferase

Organism: Homo sapiens
Type: enzyme
EC: 2.4.1.258
Location: Endoplasmic reticulum membrane; Multi-pass membrane protein (Probable)
General function: Involved in transferase activity, transferring hexosyl groups
Specific function: Adds the first Dol-P-Man derived mannose in an alpha-1,3 linkage to Man5GlcNAc2-PP-Dol.
Domains: ALG3 (PF05208)

Reactions
Dolichyl phosphate D-mannose + D-Man-alpha-(1->2)-D-Man-alpha-(1->2)-D-Man-alpha-(1->3)-(D-Man-alpha-(1->6))-D-Man-beta-(1->4)-D-GlcNAc-beta-(1->4)-D-GlcNAc-diphosphodolichol = D-Man-alpha-(1->2)-D-Man-alpha-(1->2)-D-Man-alpha-(1->3)-(D-Man-alpha-(1->3)-D-Man-alpha-(1->6))-D-Man-beta-(1->4)-D-GlcNAc-beta-(1->4)-D-GlcNAc-diphosphodolichol + Dolichol-20 (experimental data)
Dolichyl phosphate D-mannose+ = Dolichyl phosphate+ (experimental data; R06258)

Pathways
N-Glycan biosynthesis (map00510); protein glycosylation

Associated metabolites
D-Mannose; Dolichyl phosphate D-mannose; Dolichol-20

Gene Ontology
Biological process: protein N-linked glycosylation via asparagine; post-translational protein modification; dolichol-linked oligosaccharide biosynthetic process
Cellular component: endoplasmic reticulum membrane; integral to membrane
Component: membrane-bounded organelle; integral to membrane; intrinsic to membrane; endoplasmic reticulum; membrane part; intracellular membrane-bounded organelle; organelle; cell part
Function: transferase activity, transferring hexosyl groups; transferase activity; catalytic activity; transferase activity, transferring glycosyl groups
Molecular function: dol-P-Man:Man(5)GlcNAc(2)-PP-Dol alpha-1,3-mannosyltransferase activity; alpha-1,3-mannosyltransferase activity

References
PMID 15489334, PMID 18691976, PMID 19413330, PMID 10581255, PMID 15840742